# AHRR
Organism: Homo sapiens
Identifier: A9YTQ3
Protein name: Aryl hydrocarbon receptor repressor

Regulation collected from pathway and interaction resources:
1. Signalling regulators without a cited paper, each inhibits AHRR: AHR [Wang]
2. AHR (Aryl hydrocarbon receptor) induces transcription of AHRR [ExTRI, KEGG, TRRUST, DoRothEA confidence D; PMID 11742002, 18848529]
3. AR (Androgen receptor) regulates transcription of AHRR [HTRIdb; PMID 20610535]
4. hsa-miR-125b targets the mRNA of AHRR [miRTarBase; PMID 24176857]
5. Small molecules without a cited paper, each acts on AHRR: 126941 [CancerDrugsDB]
6. Binding partners, no direction known: ARNT [HPRD, Lit-BM-17, SPIKE; PMID 9887096]; POU2F3 [KEGG]

Intercellular roles and location: intracellular